DRD1 forms a heteromer with GHSR in hippocampal neurons, promoting G-alpha-q/11 (phospholipase c-activating, IP3, DAG)-mediated signaling (Human).
GO-CAM causal activity model. Organism: Homo sapiens.
Gene products: DRD1, GHSR, GNAQ, PLCB3

Steps, upstream to downstream:
1. dopamine neurotransmitter receptor activity, enabled by DRD1 [PMID 33571432]
   input: GHSR [GO_REF:0000024]; dopaminium(1+) [PMID 33571432]
   occurs in: plasma membrane (part of hippocampal neuron) [PMID 11500503]
   part of: phospholipase C-activating G protein-coupled receptor signaling pathway (part of regulation of synaptic plasticity) [GO_REF:0000024]
   directly positively regulates (+) step 2 (GHSR coreceptor activity) [PMID 33571432]
2. coreceptor activity, enabled by GHSR [GO_REF:0000024]
   input: GNAQ [GO_REF:0000024]
   occurs in: plasma membrane (part of hippocampal neuron) [PMID 35027551]
   part of: phospholipase C-activating G protein-coupled receptor signaling pathway (part of regulation of synaptic plasticity) [GO_REF:0000024]
   directly positively regulates (+) step 3 (GNAQ G protein activity) [PMID 37591889]
3. G protein activity, enabled by GNAQ [PMID 37991948]
   occurs in: cytoplasmic side of plasma membrane [PMID 19001095]
   part of: phospholipase C-activating G protein-coupled receptor signaling pathway [PMID 37991948]
   directly positively regulates (+) step 4 (PLCB3 phosphatidylinositol-4,5-bisphosphate phospholipase C activity) [PMID 37991948]
4. phosphatidylinositol-4,5-bisphosphate phospholipase C activity, enabled by PLCB3 [PMID 9188725]
   occurs in: cytoplasm [PMID 29122926]
   output: 1D-myo-inositol 1,4,5-trisphosphate(6-) [PMID 9188725]; 1,2-diacyl-sn-glycerol [PMID 9188725]
   part of: phospholipase C-activating G protein-coupled receptor signaling pathway [PMID 20966218]